PDGF signaling pathway
Source: PANTHER, through Pathway Commons. Organism: Homo sapiens.
Genes (149): AKT2, ARAF, ARHGAP1, ARHGAP10, ARHGAP12, ARHGAP15, ARHGAP26, ARHGAP4, ARHGAP42, ARHGAP5, ARHGAP6, ARHGAP8, ARHGAP9, BRAF, CHUK, EHF, ELF1, ELF2, ELF3, ELF4, ELF5, ELK1, ELK4, ELP1, ERF, ERG, ETS1, ETV3, FEV, FLI1, FOS, GAB1, GAB2, GABPA, GRAP, GRAP2, GRB2, GSK3A, GSK3B, HRAS, IKBKB, INPPL1, ITPR1, ITPR2, ITPR3, JAK1, JAK2, JAK3, JUN, MAP2K1, MAP2K2, MAP3K2, MAP3K4, MAPK1, MAPK10, MAPK15, MAPK3, MAPK6, MAPK7, MAPK8, MAPKAPK2, MKNK1, MKNK2, MYC, MYCBP, NCK1, NCK2, NIN, NINL, NRAS, OPHN1, PDGFA, PDGFB, PDGFRA, PDGFRB, PDGFRL, PDPK1, PIK3C2A, PIK3C2B, PIK3C3, PIK3CA, PIK3CB, PIK3CD, PIK3CG, PIK3R1, PIK3R2, PIK3R3, PIK3R5, PKN2, PLCB1, PLCB2, PLCB3, PLCB4, PLCD1, PLCD4, PLCE1, PLCG1, PLCG2, PLCL1, PLCZ1, PRKCA, PRKCB, PRKCD, PRKCE, PRKCG, PRKCH, PRKCI, PRKCQ, PRKCZ, PRKD1, PRKD2, PRKD3, PTEN, RAB11B, RAF1, RASA1, RASA2, RASA4, RASA4B, RERG, RPS6KA1, RPS6KA2, RPS6KA3, RPS6KA4, RPS6KA5, RPS6KA6, RPS6KB1, RPS6KB2, RPS6KC1, SHC1, SHC2, SHC3, SOS1, SOS2, SPDEF, SRF, SRGAP1, SRGAP3, STAT1, STAT2, STAT3, STAT4, STAT5A, STAT5B, STAT6, USF2, VAV1, VAV2, VAV3
Small molecules (5): 1-phosphatidyl-1D-myo-inositol 3,4,5-trisphosphate; 1-phosphatidyl-1D-myo-inositol 4,5-bisphosphate; 1D-myo-inositol 1,4,5-trisphosphate; calcium(2+); diglyceride
These relations were computed from reaction records, so a cited paper may support only one of the underlying steps.

Binary relations derived from the pathway's reactions:
- 1D-myo-inositol 1,4,5-trisphosphate affects ITPR1 [PMID 13678960, 15343367, 33408296]; ITPR2; ITPR3 [PMID 13678960, 15343367].
- 1-phosphatidyl-1D-myo-inositol 3,4,5-trisphosphate affects PDPK1 [PMID 17373657, 17988211, 18226095].
- diglyceride affects PKN2; PRKCA [PMID 13678960].
- AKT2 changes the state of CHUK [PMID 10485710, 12048203, 18515365, 18794113, 19609947, 23312004 and 3 more]; IKBKB.
- ARAF changes the state of MAP2K1 [PMID 7565670, 7565795, 7731720, 7731726, 7929275, 7935411 and 144 more]; MAP2K2 [PMID 7565670, 7565795, 7731720, 7929275, 7935411, 8051079 and 39 more].
- BRAF changes the state of MAP2K1 [PMID 1330321, 7565670, 7565795, 7706312, 7731720, 7731726 and 191 more]; MAP2K2 [PMID 7565670, 7565795, 7706312, 7731720, 7760801, 7760835 and 136 more].
- GAB1 changes the state of HRAS [PMID 1549362, 1652056, 2116237, 2121370, 2833817, 7637787 and 55 more]; NRAS, RAB11B, RERG.
- GAB2 changes the state of HRAS [PMID 1460037, 1532814, 1549362, 1604323, 1652056, 2116237 and 74 more]; NRAS [PMID 1460037, 1532814, 1604323, 7898932, 8223433, 8479536 and 14 more]; RAB11B, RERG.
- Each of GRAP, NCK2, RASA4B changes the state of HRAS, NRAS, RAB11B, RERG.
- GRAP2 changes the state of HRAS [PMID 1379346, 1549362, 1652056, 1708307, 2116237, 2121370 and 106 more]; NRAS [PMID 1379346, 1708307, 8125934, 8316840, 8903320, 9115251 and 24 more]; RAB11B, RERG.
- GRB2 changes the state of HRAS [PMID 1371879, 1377053, 1379346, 1460037, 1532814, 1549362 and 247 more]; NRAS [PMID 1371879, 1377053, 1379346, 1460037, 1532814, 1569084 and 142 more]; RAB11B, RERG.
- HRAS changes the state of ARAF [PMID 7758431, 11399424, 12461567, 15220003, 15221855, 15541651 and 5 more]; BRAF [PMID 1386920, 7758431, 8073291, 8601312, 9560161, 11278445 and 39 more]; RAF1 [PMID 1386920, 1639773, 1708096, 1990291, 1996324, 7758431 and 49 more].
- JAK1 changes the state of STAT1 [PMID 1281555, 7510216, 7512451, 7514165, 7521688, 7537214 and 183 more]; STAT2 [PMID 9153303, 12039028, 12040185, 14550502, 15166220, 18830264]; STAT3 [PMID 7510216, 7512451, 7521688, 7528668, 7537214, 7544001 and 67 more]; STAT4 [PMID 9153303, 9890938, 12039028, 15166220, 18830264, 24058793]; STAT5A [PMID 7479881, 7489741, 7521688, 7543676, 7568001, 7719937 and 164 more]; STAT5B [PMID 7479881, 7489741, 7521688, 7543676, 7568001, 7719937 and 36 more]; STAT6 [PMID 7544011, 7574495, 7760829, 8085155, 8602264, 8609418 and 16 more].
- JAK2 changes the state of STAT1 [PMID 1281555, 7510216, 7512451, 7514165, 7521688, 7537214 and 187 more]; STAT3 [PMID 7510216, 7512451, 7521688, 7574495, 7722452, 8140422 and 466 more]; STAT4 [PMID 7638186, 7722452, 9153303, 9890938, 10415122, 11114383 and 16 more]; STAT5A [PMID 7521688, 7537213, 7608147, 7720707, 7744007, 8197455 and 182 more]; STAT5B [PMID 7521688, 7537213, 7608147, 7720707, 7744007, 8197455 and 51 more]; STAT6 [PMID 7544011, 7574495, 7760829, 8085155, 8602264, 8609418 and 9 more].
- JAK3 changes the state of STAT3 [PMID 7528668, 7544001, 7568001, 7574495, 7719937, 7719938 and 12 more]; STAT5A [PMID 7479881, 7489741, 7543676, 7568001, 7719937, 7719938 and 156 more]; STAT5B [PMID 7479881, 7489741, 7543676, 7568001, 7719937, 7719938 and 26 more]; STAT6 [PMID 7544011, 7574495, 7760829, 8085155, 8602264, 8609418 and 12 more].
- MAP2K1 changes the state of MAPK1 [PMID 1330321, 1381507, 3287375, 7559390, 7651428, 7898932 and 983 more]; MAPK3 [PMID 1330321, 1381507, 1835084, 3287375, 7535768, 7559390 and 1109 more].
- MAP2K2 changes the state of MAP3K2, MAP3K4, MAPK6; MAPK10 [PMID 11094261, 11460167, 12217523, 12461567, 12620219, 14665666 and 2 more]; MAPK1 [PMID 1330321, 1381507, 3287375, 7559390, 7651428, 7898932 and 154 more]; MAPK3 [PMID 1330321, 1381507, 1835084, 3287375, 7535768, 7559390 and 1099 more].
- Each of MAP3K2, MAPK7 changes the state of STAT1, STAT2, STAT3, STAT4, STAT5A, STAT5B, STAT6 [PMID 9153303].
- Each of MAP3K4, MAPK15, MAPK6 changes the state of STAT1, STAT2, STAT3, STAT4, STAT5A, STAT5B, STAT6.
- MAPK1 changes the state of ELK1 [PMID 7588619, 7889942, 8007980, 8262053, 8386592, 8477450 and 45 more]; ELK4 [PMID 15082862, 15207816]; ERG [PMID 15082862, 22115753, 22497526, 23918819, 24275569, 24719451 and 4 more]; ETS1 [PMID 8552081, 8761310, 9864370, 10358095, 11739801, 11782450 and 13 more]; FLI1 [PMID 15082862]; JUN [PMID 1496019, 1922387, 7600582, 7737130, 7744008, 7992057 and 167 more]; STAT1, STAT2, STAT4, STAT5B, STAT6 [PMID 9153303]; STAT3 [PMID 7543024, 9153303, 9305919, 9343414, 10521505, 10542198 and 187 more]; STAT5A [PMID 9153303, 10194762, 12407017, 20508164, 21712546, 22547687 and 11 more].
- MAPK10 changes the state of JUN [PMID 7600582, 7992057, 9184210, 9305638, 9315636, 9407028 and 28 more]; STAT1, STAT2, STAT3, STAT4, STAT5A, STAT5B, STAT6 [PMID 9153303].
- MAPK3 changes the state of ELK1 [PMID 7588619, 7889942, 8007980, 8262053, 8386592, 8477450 and 45 more]; ELK4 [PMID 9130707, 15082862, 15207816, 26028036]; ERG, FLI1 [PMID 15082862]; ETS1 [PMID 8552081, 10358095, 11782450, 11948414, 15082862, 15572696 and 1 more]; JUN [PMID 1496019, 1922387, 7600582, 7737130, 7744008, 7992057 and 167 more]; STAT1 [PMID 7543024, 9153303, 10542198, 10645003, 10748192, 10792030 and 92 more]; STAT2, STAT4, STAT5B, STAT6 [PMID 9153303]; STAT3 [PMID 7543024, 9153303, 9305919, 9343414, 10521505, 10542198 and 186 more]; STAT5A [PMID 9153303, 10194762, 12407017, 20508164, 21712546, 22547687 and 11 more].
- MAPK8 changes the state of JUN [PMID 1496019, 1922387, 7600582, 7652575, 7737130, 7744008 and 198 more]; STAT1, STAT2, STAT4, STAT5A, STAT5B [PMID 9153303]; STAT3 [PMID 7543024, 9153303, 9305919, 10521505, 10542198, 10660304 and 184 more]; STAT6 [PMID 9153303, 21123173].
- NCK1 changes the state of HRAS [PMID 7806540, 7809106, 7983051, 8114695, 8144662, 8196603 and 6 more]; NRAS, RAB11B, RERG.
- NRAS changes the state of ARAF [PMID 7758431, 11399424, 12461567, 15220003, 15221855, 15541651 and 5 more]; BRAF [PMID 1386920, 7758431, 8073291, 8601312, 9560161, 11278445 and 39 more]; RAF1 [PMID 1386920, 1639773, 1708096, 1990291, 1996324, 7758431 and 45 more].
- PDGFA changes the state of GAB1 [PMID 1374684, 1381348, 2466336, 2833705, 7543144, 7624799 and 114 more]; GAB2 [PMID 1374684, 1381348, 2466336, 2833705, 7543144, 7624799 and 115 more]; GRAP2 [PMID 1374684, 1381348, 2466336, 2833705, 7543144, 7624799 and 125 more]; GRAP, JAK1, PIK3C3, PIK3CA, PIK3CB, PIK3CD, PIK3CG, PIK3R1, PIK3R2, PIK3R3, PIK3R5, RASA1, SHC2, SHC3, SOS2; GRB2 [PMID 1374684, 1381348, 2466336, 2833705, 7543144, 7624799 and 136 more]; NCK1 [PMID 1374684, 1381348, 2466336, 2833705, 7543144, 7624799 and 121 more]; PLCG1 [PMID 1374684, 1381348, 1656221, 2466336, 2472219, 2833705 and 145 more]; PLCG2 [PMID 1374684, 1381348, 2466336, 2833705, 7517665, 7543144 and 135 more]; SHC1 [PMID 1374684, 1381348, 2466336, 2833705, 7543144, 7624799 and 126 more]; SOS1 [PMID 1374684, 1381348, 2466336, 2833705, 7543144, 7624799 and 133 more]; VAV1 [PMID 1374684, 1381348, 1381360, 2466336, 2833705, 7543144 and 136 more]; VAV2, VAV3 [PMID 1374684, 1381348, 2466336, 2833705, 7543144, 7624799 and 126 more].
- PDGFB changes the state of GAB1 [PMID 1374684, 1381348, 1652056, 2466336, 2833705, 7543144 and 147 more]; GAB2 [PMID 1374684, 1381348, 2466336, 2833705, 7543144, 7624799 and 115 more]; GRAP2 [PMID 1374684, 1381348, 2466336, 2833705, 7543144, 7624799 and 125 more]; GRAP, JAK1, PIK3C3, PIK3CD, PIK3R2, PIK3R3, PIK3R5, RASA1, SHC2, SHC3, SOS2; GRB2 [PMID 1374684, 1381348, 2466336, 2833705, 7543144, 7624799 and 136 more]; NCK1 [PMID 1374684, 1381348, 2466336, 2833705, 7543144, 7624799 and 121 more]; PIK3CA [PMID 1652056, 7637810, 7982920, 8052307, 8086421, 8090789 and 32 more]; PIK3CB, PIK3CG [PMID 7637810, 8086421, 8090789, 8382774, 9637919, 9722546 and 5 more]; PIK3R1 [PMID 7637810, 8086421, 8090789, 8382774, 9637919, 9722546 and 6 more]; PLCG1 [PMID 1374684, 1381348, 1656221, 2466336, 2472219, 2833705 and 145 more]; PLCG2 [PMID 1374684, 1381348, 2466336, 2833705, 7517665, 7543144 and 135 more]; SHC1 [PMID 1374684, 1381348, 2466336, 2833705, 7543144, 7624799 and 126 more]; SOS1 [PMID 1374684, 1381348, 1652056, 2466336, 2833705, 7543144 and 167 more]; VAV1 [PMID 1374684, 1381348, 1381360, 2466336, 2833705, 7543144 and 136 more]; VAV2 [PMID 1374684, 1381348, 1652056, 2466336, 2833705, 7543144 and 155 more]; VAV3 [PMID 1374684, 1381348, 2466336, 2833705, 7543144, 7624799 and 126 more].
- PDGFRA changes the state of GAB1 [PMID 1374684, 1381348, 2466336, 2833705, 7543144, 7624799 and 114 more]; GAB2 [PMID 1374684, 1381348, 2466336, 2833705, 7543144, 7624799 and 115 more]; GRAP2 [PMID 1374684, 1381348, 2466336, 2833705, 7543144, 7624799 and 125 more]; GRAP, PIK3C3, PIK3CB, PIK3CD, PIK3CG, PIK3R2, PIK3R3, PIK3R5, RASA1, SHC2, SHC3, SOS2; GRB2 [PMID 1374684, 1381348, 2466336, 2833705, 7543144, 7624799 and 138 more]; JAK1 [PMID 9788278]; NCK1 [PMID 1374684, 1381348, 2466336, 2833705, 7543144, 7624799 and 121 more]; PIK3CA, PIK3R1 [PMID 1375946, 1381348, 1718989, 7499247, 7513258, 8383963 and 27 more]; PLCG1 [PMID 1374684, 1381348, 1656221, 2466336, 2472219, 2833705 and 147 more]; PLCG2 [PMID 1374684, 1381348, 2466336, 2833705, 7517665, 7543144 and 135 more]; SHC1 [PMID 1374684, 1381348, 2466336, 2833705, 7543144, 7624799 and 128 more]; SOS1 [PMID 1374684, 1381348, 2466336, 2833705, 7543144, 7624799 and 135 more]; VAV1 [PMID 1374684, 1381348, 1381360, 2466336, 2833705, 7543144 and 136 more]; VAV2, VAV3 [PMID 1374684, 1381348, 2466336, 2833705, 7543144, 7624799 and 126 more].
- PDGFRB changes the state of GAB1 [PMID 1374684, 1381348, 1652056, 2466336, 2833705, 7543144 and 147 more]; GAB2 [PMID 1374684, 1381348, 2466336, 2833705, 7543144, 7624799 and 115 more]; GRAP2 [PMID 1374684, 1381348, 2466336, 2833705, 7543144, 7624799 and 125 more]; GRAP, JAK1, PIK3C3, PIK3CD, PIK3R2, PIK3R3, PIK3R5, RASA1, SHC2, SHC3, SOS2; GRB2 [PMID 1374684, 1381348, 2466336, 2833705, 7543144, 7624799 and 136 more]; NCK1 [PMID 1374684, 1381348, 2466336, 2833705, 7543144, 7624799 and 122 more]; PIK3CA [PMID 1652056, 7637810, 7982920, 8052307, 8086421, 8090789 and 32 more]; PIK3CB, PIK3CG [PMID 7637810, 8086421, 8090789, 8382774, 9637919, 9722546 and 5 more]; PIK3R1 [PMID 7637810, 8086421, 8090789, 8382774, 9637919, 9722546 and 6 more]; PLCG1 [PMID 1374684, 1381348, 1656221, 2466336, 2472219, 2833705 and 236 more]; PLCG2 [PMID 1374684, 1381348, 2466336, 2833705, 7517665, 7543144 and 135 more]; SHC1 [PMID 1374684, 1381348, 2466336, 2833705, 7543144, 7624799 and 126 more]; SOS1 [PMID 1374684, 1381348, 1652056, 2466336, 2833705, 7543144 and 167 more]; VAV1 [PMID 1374684, 1381348, 1381360, 2466336, 2833705, 7543144 and 136 more]; VAV2 [PMID 1374684, 1381348, 1652056, 2466336, 2833705, 7543144 and 155 more]; VAV3 [PMID 1374684, 1381348, 2466336, 2833705, 7543144, 7624799 and 126 more].
- PDGFRL changes the state of GAB1, GAB2, GRAP, GRAP2, GRB2, PIK3C3, PIK3CA, PIK3CB, PIK3CD, PIK3CG, PIK3R1, PIK3R2, PIK3R3, PIK3R5, SHC1, SHC2, SHC3, SOS1, SOS2.
- PDPK1 changes the state of AKT2 [PMID 7637810, 8524413, 8978681, 9065430, 9094314, 9109420 and 33 more].
- Each of PLCB1, PLCB2, PLCB3 changes the state of PRKCA [PMID 1319997, 1333955, 1374290, 1376928, 1599430, 1644792 and 68 more]; PRKCB [PMID 1319997, 1333955, 1374290, 1376928, 1599430, 1644792 and 60 more]; PRKCD [PMID 1319997, 1333955, 1374290, 1376928, 1599430, 1644792 and 69 more]; PRKCE [PMID 1319997, 1333955, 1374290, 1376928, 1599430, 1644792 and 60 more]; PRKCG [PMID 1319997, 1333955, 1374290, 1376928, 1599430, 1644792 and 51 more]; PRKCH [PMID 1319997, 1333955, 1374290, 1376928, 1599430, 1644792 and 48 more]; PRKCI, PRKD1, PRKD2, PRKD3; PRKCQ [PMID 1319997, 1333955, 1374290, 1376928, 1599430, 1644792 and 62 more]; PRKCZ [PMID 7612269, 8034732, 11048639, 11118617, 11395409, 16861033].
- PLCB4 changes the state of PRKCA [PMID 1333955, 1644792, 2550068, 2841328, 7612269, 7890667 and 26 more]; PRKCB [PMID 1333955, 1644792, 2550068, 2841328, 7612269, 7890667 and 24 more]; PRKCD [PMID 1333955, 1644792, 2550068, 2841328, 7499357, 7612269 and 29 more]; PRKCE [PMID 1333955, 1644792, 2550068, 2841328, 7612269, 7890667 and 20 more]; PRKCG [PMID 1333955, 1644792, 2550068, 2841328, 7890667, 8407970 and 15 more]; PRKCH [PMID 1333955, 1644792, 2550068, 2841328, 7890667, 8407970 and 14 more]; PRKCI, PRKD1, PRKD2, PRKD3; PRKCQ [PMID 1333955, 1644792, 2550068, 2841328, 7612269, 7890667 and 22 more]; PRKCZ [PMID 7612269, 8034732, 11048639, 11118617, 11395409, 16861033].
- Each of PLCD1, PLCE1, PLCZ1 changes the state of PRKCA [PMID 1333955, 1644792, 2550068, 2841328, 7890667, 8407970 and 21 more]; PRKCB [PMID 1333955, 1644792, 2550068, 2841328, 7890667, 8387275 and 19 more]; PRKCD, PRKCE, PRKCH, PRKCQ [PMID 1333955, 1644792, 2550068, 2841328, 7890667, 8407970 and 14 more]; PRKCG [PMID 1333955, 1644792, 2550068, 2841328, 7890667, 8407970 and 15 more]; PRKCI, PRKCZ, PRKD1, PRKD2, PRKD3.
- Each of PLCD4, PLCL1 changes the state of PRKCA, PRKCB, PRKCD, PRKCE, PRKCG, PRKCH, PRKCI, PRKCQ, PRKCZ, PRKD1, PRKD2, PRKD3.
- PLCG1 changes the state of PRKCA [PMID 1319997, 1333955, 1644792, 1708307, 2550068, 2558572 and 62 more]; PRKCB [PMID 1319997, 1333955, 1644792, 1708307, 2550068, 2558572 and 54 more]; PRKCD [PMID 1319997, 1333955, 1644792, 1708307, 2550068, 2558572 and 63 more]; PRKCE [PMID 1319997, 1333955, 1644792, 1708307, 2550068, 2558572 and 54 more]; PRKCG [PMID 1319997, 1333955, 1644792, 1708307, 2550068, 2558572 and 45 more]; PRKCH [PMID 1319997, 1333955, 1644792, 1708307, 2550068, 2558572 and 42 more]; PRKCI, PRKD1, PRKD2, PRKD3; PRKCQ [PMID 1319997, 1333955, 1644792, 1708307, 2550068, 2558572 and 56 more]; PRKCZ [PMID 7612269, 8034732, 11048639, 11118617, 11395409, 16861033].
- PLCG2 changes the state of PRKCA [PMID 1319997, 1333955, 1334462, 1374290, 1376928, 1599430 and 71 more]; PRKCB [PMID 1319997, 1333955, 1334462, 1374290, 1376928, 1599430 and 63 more]; PRKCD [PMID 1319997, 1333955, 1334462, 1374290, 1376928, 1599430 and 72 more]; PRKCE [PMID 1319997, 1333955, 1334462, 1374290, 1376928, 1599430 and 63 more]; PRKCG [PMID 1319997, 1333955, 1374290, 1376928, 1599430, 1644792 and 51 more]; PRKCH [PMID 1319997, 1333955, 1374290, 1376928, 1599430, 1644792 and 48 more]; PRKCI, PRKD1, PRKD2, PRKD3; PRKCQ [PMID 1319997, 1333955, 1334462, 1374290, 1376928, 1599430 and 65 more]; PRKCZ [PMID 1334462, 2196173, 7612269, 8034732, 11048639, 11118617 and 3 more].
- Each of RAB11B, RERG changes the state of ARAF, BRAF, RAF1.
- RAF1 changes the state of MAP2K1 [PMID 1330321, 7565670, 7565795, 7706312, 7731720, 7731726 and 200 more]; MAP2K2 [PMID 7565670, 7565795, 7706312, 7731720, 7760801, 7760835 and 78 more].
- RASA1 changes the state of HRAS [PMID 1460037, 1532814, 1549362, 1604323, 1645724, 2116237 and 62 more]; NRAS [PMID 1460037, 1532814, 1604323, 1645724, 1904555, 2122974 and 16 more]; RAB11B, RERG.
- RASA2 changes the state of HRAS [PMID 1549362, 2116237, 2121370, 2833817, 7637787, 7935405 and 26 more]; NRAS, RAB11B, RERG.
- RASA4 changes the state of HRAS [PMID 11448776, 16431904, 16815298, 21460216]; NRAS, RAB11B, RERG.
- RPS6KA3 changes the state of SRF [PMID 8413226, 10716983].
- SHC1 changes the state of HRAS [PMID 1371879, 1377053, 1379346, 1460037, 1532814, 1549362 and 245 more]; NRAS [PMID 1371879, 1377053, 1460037, 1532814, 1569084, 1604323 and 131 more]; RAB11B, RERG.
- Each of SHC2, SHC3 changes the state of HRAS, NRAS [PMID 1371879, 1377053, 1569084, 1721591, 1898771, 7637786 and 95 more]; RAB11B, RERG.
- SOS1 changes the state of HRAS [PMID 1371879, 1377053, 1379346, 1460037, 1532814, 1549362 and 261 more]; NRAS [PMID 1371879, 1377053, 1460037, 1532814, 1569084, 1604323 and 150 more]; RAB11B, RERG.
- SOS2 changes the state of HRAS [PMID 7513258, 7629138, 7731718, 8387483, 8479541, 8490966 and 25 more]; NRAS [PMID 10446041, 11399424, 12461567, 15082862, 15110798, 15179030 and 10 more]; RAB11B, RERG.
- Each of VAV1, VAV2, VAV3 changes the state of ARHGAP1, ARHGAP10, ARHGAP12, ARHGAP15, ARHGAP26, ARHGAP4, ARHGAP42, ARHGAP5, ARHGAP6, ARHGAP8, ARHGAP9, OPHN1, SRGAP1, SRGAP3.
- AKT2 controls phosphorylation of CHUK [PMID 10485710, 12048203, 18515365, 18794113, 19609947, 23312004 and 3 more]; ELP1, IKBKB, NIN, NINL; GSK3A [PMID 9478990, 12668767, 18256540]; GSK3B [PMID 9478990, 9582355, 9712142, 12668767, 17478001, 17604717 and 3 more].
- ARAF controls phosphorylation of MAP2K1 [PMID 7731726, 8131746, 8621729, 10206983, 10341237, 11042690 and 109 more]; MAP2K2 [PMID 10341237, 11752597, 12461567, 15082862, 15220003, 15541651 and 4 more].
- BRAF controls phosphorylation of MAP2K1 [PMID 1330321, 7706312, 7731720, 7731726, 7760835, 7898932 and 151 more]; MAP2K2 [PMID 7706312, 7731720, 7760835, 7898932, 8223433, 8607979 and 93 more].
- JAK1 controls phosphorylation of STAT1 [PMID 1281555, 7510216, 7514165, 7537214, 7544001, 7690989 and 154 more]; STAT2 [PMID 9153303, 12039028, 12040185, 14550502]; STAT3 [PMID 7528668, 7537214, 7544001, 7568001, 7678052, 7719937 and 27 more]; STAT4 [PMID 9153303, 12039028]; STAT5A [PMID 7479881, 7489741, 7543676, 7568001, 7719937, 7719938 and 147 more]; STAT5B [PMID 7479881, 7489741, 7543676, 7568001, 7719937, 7719938 and 18 more]; STAT6 [PMID 7544011, 7760829, 8085155, 8602264, 8609418, 9045682 and 12 more].
- JAK2 controls phosphorylation of STAT1 [PMID 1281555, 7514165, 7537214, 7690989, 8156998, 8164674 and 158 more]; STAT2 [PMID 9153303, 10506573, 11369622, 12039028]; STAT3 [PMID 7722452, 8626374, 8631962, 8782827, 9038232, 9153303 and 435 more]; STAT4 [PMID 7638186, 7722452, 9153303, 9890938, 10415122, 11114383 and 10 more]; STAT5A [PMID 7537213, 7720707, 8671609, 8977232, 9153303, 9389692 and 147 more]; STAT5B [PMID 7537213, 7720707, 8671609, 8977232, 9153303, 9389692 and 15 more]; STAT6 [PMID 7544011, 7760829, 8085155, 8602264, 8609418, 9153303 and 5 more].
- JAK3 controls phosphorylation of STAT1 [PMID 7544001, 7719937, 8197134, 9153303, 9724754, 10542198 and 135 more]; STAT2, STAT4 [PMID 9153303, 12039028]; STAT3 [PMID 7528668, 7544001, 7568001, 7719937, 7719938, 9153303 and 5 more]; STAT5A [PMID 7479881, 7543676, 7568001, 7719937, 7719938, 7777534 and 146 more]; STAT5B [PMID 7479881, 7543676, 7568001, 7719937, 7719938, 7777534 and 15 more]; STAT6 [PMID 7544011, 7760829, 8085155, 8602264, 8609418, 9153303 and 8 more].
- MAP2K1 controls phosphorylation of MAP3K2, MAP3K4, MAPK15, MAPK6, MAPK7; MAPK10, MAPK8 [PMID 11094261, 11460167, 12217523, 12461567, 12620219, 14665666 and 2 more]; MAPK1 [PMID 1330321, 1381507, 7559390, 7651428, 7898932, 7992057 and 938 more]; MAPK3 [PMID 1330321, 1381507, 1835084, 7535768, 7559390, 7651428 and 1060 more].
- MAP2K2 controls phosphorylation of MAP3K2, MAP3K4, MAPK15, MAPK6, MAPK7; MAPK10, MAPK8 [PMID 11094261, 11460167, 12217523, 12461567, 12620219, 14665666 and 2 more]; MAPK1 [PMID 1330321, 1381507, 7559390, 7651428, 7898932, 7992057 and 110 more]; MAPK3 [PMID 1330321, 1381507, 1835084, 7535768, 7559390, 7651428 and 1059 more].
- Each of MAP3K2, MAP3K4, MAPK6 controls phosphorylation of EHF, ELF1, ELF2, ELF3, ELF4, ELF5, ELK1, ELK4, ERF, ERG, ETS1, ETV3, FEV, FLI1, GABPA, JUN, MAPKAPK2, MKNK1, MKNK2, MYC, MYCBP, RPS6KA1, RPS6KA2, RPS6KA3, RPS6KA4, RPS6KA5, RPS6KA6, RPS6KB1, RPS6KB2, RPS6KC1, SPDEF.
- MAPK1 controls phosphorylation of EHF, ELF1, ELF2, ELF3, ELF4, ELF5, ETV3, FEV, FLI1, GABPA, MKNK2, MYCBP, RPS6KB2, RPS6KC1, SPDEF; ELK1 [PMID 7588619, 7889942, 8007980, 8262053, 8386592, 8477450 and 42 more]; ELK4 [PMID 15207816]; ERF [PMID 7588608, 10330152, 14729966, 16964243, 18212344, 18669648 and 22 more]; ERG [PMID 22115753, 22497526, 23918819, 24275569, 24719451, 25885538 and 3 more]; ETS1 [PMID 8552081, 8761310, 9864370, 10358095, 11739801, 11782450 and 12 more]; JUN [PMID 1496019, 1922387, 7600582, 7737130, 7744008, 7992057 and 160 more]; MAPKAPK2 [PMID 8846784, 12171911, 15271996, 15629715, 15632108, 16278218 and 31 more]; MKNK1 [PMID 16982703, 17130135, 17590453, 17689282, 18299328, 19574459 and 2 more]; MYC [PMID 1651323, 8386367, 10551811, 10706881, 10713166, 10866684 and 118 more]; RPS6KA1 [PMID 8387505, 9430688, 11335727, 11532940, 11544482, 12832467 and 27 more]; RPS6KA2 [PMID 9430688, 12832467, 16626623]; RPS6KA3 [PMID 9430688, 10856237, 12832467, 16626623, 16946300, 17785202 and 4 more]; RPS6KA4 [PMID 11018520, 12414794]; RPS6KA5 [PMID 9687510, 11018520, 12414794, 14578350, 15522277, 15568999 and 9 more]; RPS6KA6 [PMID 9430688, 12832467]; RPS6KB1 [PMID 7489717, 7545671, 9218810, 9271440, 9722592, 11145615 and 95 more].
- MAPK10 controls phosphorylation of EHF, ELF1, ELF2, ELF3, ELF4, ELF5, ELK1, ELK4, ERF, ERG, ETS1, ETV3, FEV, FLI1, GABPA, MAPKAPK2, MKNK1, MKNK2, MYCBP, RPS6KA1, RPS6KA2, RPS6KA3, RPS6KA4, RPS6KA5, RPS6KA6, RPS6KB1, RPS6KB2, RPS6KC1, SPDEF; JUN [PMID 7600582, 7992057, 9184210, 9305638, 9315636, 9407028 and 28 more]; MYC [PMID 1651323, 8386367, 10551811, 10706881, 10713166, 10866684 and 119 more].
- MAPK15 controls phosphorylation of EHF, ELF1, ELF2, ELF3, ELF4, ELF5, ELK1, ELK4, ERF, ERG, ETS1, ETV3, FEV, FLI1, GABPA, MAPKAPK2, MKNK1, MKNK2, MYC, MYCBP, RPS6KA1, RPS6KA2, RPS6KA3, RPS6KA4, RPS6KA5, RPS6KA6, RPS6KB1, RPS6KB2, RPS6KC1, SPDEF; JUN [PMID 1496019, 1922387, 7737130, 7744008, 8072547, 8137421 and 143 more].
- MAPK3 controls phosphorylation of EHF, ELF1, ELF2, ELF3, ELF4, ELF5, ERG, ETV3, FEV, FLI1, GABPA, MAPKAPK2, MKNK2, MYCBP, RPS6KB1, RPS6KB2, RPS6KC1, SPDEF; ELK1 [PMID 7588619, 7889942, 8007980, 8262053, 8386592, 8477450 and 42 more]; ELK4 [PMID 9130707, 15207816, 26028036]; ERF [PMID 7588608, 14729966]; ETS1 [PMID 8552081, 10358095, 11782450, 11948414, 15572696, 20534573]; JUN [PMID 1496019, 1922387, 7600582, 7737130, 7744008, 7992057 and 160 more]; MKNK1 [PMID 9155018, 23186163, 23312004, 23749302, 27251275]; MYC [PMID 1651323, 8386367, 10551811, 10866684, 11018017, 11243879 and 96 more]; RPS6KA1 [PMID 8387505, 9430688, 11335727, 11532940, 11544482, 11583116 and 81 more]; RPS6KA2 [PMID 9430688, 12832467, 16626623]; RPS6KA3 [PMID 9430688, 10856237, 12832467, 16626623, 18156174]; RPS6KA4 [PMID 11018520, 12414794]; RPS6KA5 [PMID 9687510, 11018520, 12414794, 14578350, 15522277, 15568999 and 9 more]; RPS6KA6 [PMID 9430688, 12832467].
- MAPK7 controls phosphorylation of EHF, ELF1, ELF2, ELF3, ELF4, ELF5, ELK1, ERF, ERG, ETV3, FEV, FLI1, GABPA, JUN, MAPKAPK2, MKNK1, MKNK2, MYCBP, RPS6KA4, RPS6KA5, RPS6KA6, RPS6KB1, RPS6KB2, RPS6KC1, SPDEF; ELK4 [PMID 10473620]; ETS1 [PMID 8552081, 8761310, 12048211, 20361728, 20435626, 21441955 and 5 more]; MYC [PMID 1651323, 8386367, 10551811, 10866684, 11018017, 11243879 and 96 more]; RPS6KA1 [PMID 8387505, 11544482, 12832467, 16626623]; RPS6KA2, RPS6KA3 [PMID 12832467, 16626623].
- MAPK8 controls phosphorylation of EHF, ELF1, ELF2, ELF3, ELF5, ELK4, ERF, ERG, ETS1, ETV3, FEV, FLI1, GABPA, MAPKAPK2, MKNK1, MKNK2, MYCBP, RPS6KA1, RPS6KA2, RPS6KA3, RPS6KA4, RPS6KA5, RPS6KA6, RPS6KB1, RPS6KB2, RPS6KC1, SPDEF; ELF4 [PMID 16581786, 21465527, 23186163, 23749302, 24719451, 25081543 and 2 more]; ELK1 [PMID 8586671]; JUN [PMID 1496019, 1922387, 7600582, 7652575, 7737130, 7744008 and 188 more]; MYC [PMID 1651323, 8386367, 10551811, 10866684, 11018017, 11243879 and 97 more].
- MAPKAPK2 controls phosphorylation of SRF [PMID 1547771, 8413226, 10318869, 11859076, 12660819, 12684542 and 7 more].
- Each of PDGFA, PDGFRL controls phosphorylation of JAK1, JAK2, JAK3, NCK1, NCK2, PLCG1, PLCG2, RASA1, RASA2, RASA4, RASA4B, VAV1, VAV2, VAV3.
- PDGFB controls phosphorylation of JAK1, JAK3, NCK1, NCK2, PLCG1, PLCG2, RASA1, RASA2, RASA4, RASA4B, VAV1, VAV2, VAV3; JAK2 [PMID 8657151, 10207096, 12529382, 15322111].
- PDGFRA controls phosphorylation of JAK1 [PMID 9788278]; JAK2, JAK3, NCK1, NCK2, PLCG2, RASA1, RASA2, RASA4, RASA4B, VAV1, VAV2, VAV3; PLCG1 [PMID 7535778, 10579907, 15879121].
- PDGFRB controls phosphorylation of JAK1, JAK3, NCK2, PLCG2, RASA1, RASA2, RASA4, RASA4B, VAV1, VAV2, VAV3; JAK2 [PMID 8657151, 10207096, 12529382, 15322111]; NCK1 [PMID 9135144, 9739761]; PLCG1 [PMID 8657103, 10579907, 11839772, 12029091, 12601080, 12730118 and 88 more].
- PDPK1 controls phosphorylation of AKT2 [PMID 8524413, 8978681, 9065430, 9094314, 9109420, 9228007 and 27 more].
- RAF1 controls phosphorylation of MAP2K1 [PMID 1330321, 7706312, 7731720, 7731726, 7760835, 7898932 and 163 more]; MAP2K2 [PMID 7706312, 7731720, 7760835, 7898932, 8223433, 8607979 and 39 more].
- RPS6KA1 controls phosphorylation of FOS [PMID 9920881, 11585927, 16055710, 19276368, 20068231, 23186163]; SRF, USF2.
- Each of RPS6KA2, RPS6KA4, RPS6KA6, RPS6KB1, RPS6KB2, RPS6KC1 controls phosphorylation of FOS, SRF, USF2.
- RPS6KA3 controls phosphorylation of FOS, USF2; SRF [PMID 8413226].
- RPS6KA5 controls phosphorylation of FOS, USF2; SRF [PMID 1547771, 8413226, 10318869, 11859076, 12660819, 12684542 and 7 more].
- Each of ITPR1, ITPR2, ITPR3 catalyses a step that precedes the step catalysed by MAPK1, MAPK3.
- 1-phosphatidyl-1D-myo-inositol 3,4,5-trisphosphate is consumed under control of INPPL1 [PMID 9824312]; PIK3C2A, PIK3C2B, PIK3C3, PIK3CG, PIK3R1, PIK3R2, PIK3R3, PIK3R5; PIK3CA, PIK3CB, PIK3CD [PMID 15653324, 15734146, 16307172, 17373657, 17641274, 18226095 and 1 more]; PTEN [PMID 9593664, 15653324, 15734146, 16307172, 17373657, 17641274 and 2 more].
- 1-phosphatidyl-1D-myo-inositol 4,5-bisphosphate is consumed under control of PLCB1 [PMID 11672421, 11752597, 15219998, 15343367, 17376402]; PLCB2 [PMID 1644792, 11672421, 11752597, 15219998, 15343367, 17376402]; PLCB3, PLCB4 [PMID 1644792, 2167438, 7607669, 7612006, 7633416, 7789993 and 21 more]; PLCD1 [PMID 1644792, 2167438, 7607669, 7612006, 7633416, 7789993 and 17 more]; PLCD4, PLCE1, PLCL1, PLCZ1 [PMID 1644792, 2167438, 7607669, 7612006, 7633416, 7789993 and 16 more]; PLCG1 [PMID 1644792, 2167438, 7486687, 7607669, 7612006, 7633416 and 27 more]; PLCG2 [PMID 1644792, 2167438, 7607669, 7612006, 7633416, 7789993 and 26 more].
- 1-phosphatidyl-1D-myo-inositol 3,4,5-trisphosphate is used to produce 1-phosphatidyl-1D-myo-inositol 4,5-bisphosphate [PMID 15653324, 15734146, 16307172, 16899554, 17364197, 17373657 and 6 more].
- 1-phosphatidyl-1D-myo-inositol 4,5-bisphosphate is used to produce 1D-myo-inositol 1,4,5-trisphosphate [PMID 7486687, 10579907, 11399424, 11672421, 11752597, 13678960 and 5 more]; diglyceride [PMID 1644792, 2167438, 7486687, 7607669, 7612006, 7633416 and 28 more].
- Each of INPPL1, PIK3C2A, PIK3C2B, PIK3C3, PIK3CG, PIK3R1, PIK3R2, PIK3R3, PIK3R5 controls production of 1-phosphatidyl-1D-myo-inositol 4,5-bisphosphate.
- Each of PIK3CA, PIK3CB, PIK3CD controls production of 1-phosphatidyl-1D-myo-inositol 4,5-bisphosphate [PMID 15653324, 15734146, 16307172, 17373657, 17641274, 18226095 and 1 more].
- Each of PLCB1, PLCB2 controls production of 1D-myo-inositol 1,4,5-trisphosphate [PMID 1319997, 1328213, 1708307, 2558572, 3144974, 7683662 and 35 more]; diglyceride [PMID 7612269, 8034732, 11048639, 11118617, 11395409, 11672421 and 4 more].
- PLCB3 controls production of 1D-myo-inositol 1,4,5-trisphosphate [PMID 1319997, 1328213, 1708307, 2558572, 3144974, 7683662 and 35 more]; diglyceride [PMID 1644792, 2167438, 7607669, 7612006, 7612269, 7633416 and 25 more].
- PLCB4 controls production of 1D-myo-inositol 1,4,5-trisphosphate [PMID 11672421, 11752597, 15219998, 15343367, 17376402]; diglyceride [PMID 1644792, 2167438, 7607669, 7612006, 7612269, 7633416 and 25 more].
- Each of PLCD1, PLCD4, PLCE1, PLCL1, PLCZ1 controls production of 1D-myo-inositol 1,4,5-trisphosphate; diglyceride [PMID 1644792, 2167438, 7607669, 7612006, 7633416, 7789993 and 16 more].
- PLCG1 controls production of 1D-myo-inositol 1,4,5-trisphosphate [PMID 1319997, 1708307, 2558572, 3144974, 7486687, 8050374 and 34 more]; diglyceride [PMID 1644792, 2167438, 7486687, 7607669, 7612006, 7612269 and 31 more].
- PLCG2 controls production of 1D-myo-inositol 1,4,5-trisphosphate [PMID 1319997, 1708307, 2558572, 3144974, 8125934, 8316840 and 28 more]; diglyceride [PMID 1334462, 1644792, 2167438, 2196173, 7607669, 7612006 and 31 more].
- PTEN controls production of 1-phosphatidyl-1D-myo-inositol 4,5-bisphosphate [PMID 9593664, 15653324, 15734146, 16307172, 17373657, 17641274 and 2 more].
- Each of ITPR1, ITPR2, ITPR3 controls transport of the chemical calcium(2+) [PMID 1693919, 11413485, 12471263, 15545263, 16920709, 17429043 and 5 more].
- Found in complexes with one another: GAB1, SHC1, SOS1 [PMID 11377828, 16621671].
- Found in complexes with one another: GAB2, SHC2, SOS1 [PMID 11377828, 16621671].
- Found in complexes with one another: GRAP, SHC3, SOS1 [PMID 11377828, 16621671].
- Found in complexes with one another: GRAP2, SHC1, SOS1.
- Found in complexes with one another: GRB2, SHC1, SOS1 [PMID 7556090, 8112292, 9489702, 9716598, 11071869, 11377828 and 7 more].
- Found in complexes with one another: GAB1, SHC1, SOS2 [PMID 11377828, 16621671].
- Found in complexes with one another: GAB2, SHC2, SOS2 [PMID 11377828, 16621671].
- Found in complexes with one another: GRAP, SHC3, SOS2 [PMID 11377828, 16621671].
- Found in complexes with one another: GRAP2, SHC2, SOS2.
- Found in complexes with one another: GRB2, SHC2, SOS2 [PMID 11377828, 15220003, 15689573, 16621671, 16998536, 17097148 and 1 more].
- Found in complexes with one another: GAB2, SHC1.
- Found in complexes with one another: GRAP, SHC1.
- Found in complexes with one another: GAB1, SHC2.
- Found in complexes with one another: GRAP, SHC2.
- Found in complexes with one another: GAB1, SHC3 [PMID 15940252].
- Found in complexes with one another: GAB2, SHC3.
- Found in complexes with one another: GRAP2, SHC3.
- Found in complexes with one another: GRB2, SHC3 [PMID 11377828, 16621671].
- Found in complexes with one another: PDGFA, PDGFRA, PDGFRB [PMID 11331882, 14681455, 15207811, 18483217].
- Found in complexes with one another: PDGFB, PDGFRA, PDGFRL [PMID 11331882, 14681455, 15207811].
- Found in complexes with one another: PDGFA, PDGFRL.
- Found in complexes with one another: PDGFB, PDGFRB [PMID 7679113, 11331882, 14681455, 15207811, 18483217].